CACNA1C-AS2 (Homo sapiens): relations recorded in Comparative Toxicogenomics Database

CACNA1C-AS2 is affected by sodium arsenite [PMID 29301061, 32844245].